MIR372 (Homo sapiens): relations recorded in Comparative Toxicogenomics Database
This database curates links between chemicals and genes. Its gene-to-gene pairs are inferred by rule, often only because both genes are linked to the same chemical, so the cited papers may not show a direct effect.

MIR372 controls expression of PCNA [PMID 30858031].
MIR372 is affected by (-)-citrinin [PMID 30428381]; Arsenic [PMID 25304211]; Arsenic Trioxide [PMID 22072212]; benzo[a]pyrene [PMID 27901495]; biphenyl-4-amine [PMID 24857880]; cadmium atom [PMID 25101185]; methylmercury chloride [PMID 23903816]; mono(2-ethylhexyl) phthalate [PMID 30858031]; ochratoxin A [PMID 30428381]; paracetamol [PMID 25092309]; sporidesmin A [PMID 28193462].